Reaction: SepCysS + SepRS <-> SepRS-SepCysS complex (SABIO-RK)

Methanocaldococcus jannaschii: enzyme, sepS (Q59054), sepS (Q59054), pscS (Q59072), pscS (Q59072). Source: Aminoacylation of tRNA with phosphoserine for synthesis of cysteinyl-tRNA(Cys) (PMID 18425141).
  SepCysS + SepRS => SepRS-SepCysS complex